Metaxalone Predicted Metabolism Pathway (SMP0174547, PW176222)

Organism: Homo sapiens
Category: Metabolic

Description:
Metabolites of Metaxalone are predicted with biotransformer.

Proteins:
Cytochrome P450 3A4 (CYP3A4, P08684)

Compounds and other labels in the diagram:
Liver; Metaxalone

References:
PMID 35536252, PMID 11181494, PMID 3460094, PMID 3267210